Curated chemical-gene interactions, Comparative Toxicogenomics Database
Organism: Squalus acanthias

The compound results in decreased expression of mRNA:
- AQP4 (PMID 22291652)

Compound: Sodium Chloride (MeSH D012965)
